Caption: Heightened environmental glucose may stimulate flux through specific pathways: 1) the hexosamine biosynthetic pathway leading to protein modification by O-GlcNAcylation; 2) the polyol pathway leading to depletion of antioxidants and osmotic cellular stress; 3) the pentose phosphate pathway, leading to activation of nicotinamide adenine dinucleotide phosphate oxidase, yielding reactive oxygen species; and 4) advanced glycation end products, which can cause crosslinks or can interact with the receptor for advanced glycation end products, leading to adipokine imbalance, cardiac steatosis, and fibrosis. Visceral adiposity can also promote the synthesis of advanced glycation end products and can augment O-GlcNAcylation, but more importantly, leads to an imbalance in the secretion of protective and deleterious adipokines that have been demonstrated to cause ventricular hypertrophy and fibrosis as well as cardiac lipotoxicity, leading to heart failure with a preserved ejection fraction (HFpEF). There is no defined role for insulin resistance in the development of HFpEF. GLUT4 = glucose transporter 4
Paper: Is Type 2 Diabetes a Modifiable Risk Factor for the Evolution and Progression of Heart Failure With a Preserved Ejection Fraction?. Milton Packer, et al. J Am Coll Cardiol. 2025 Nov 18;86(20). PMC12766980, F1
Pathway figure: Pathways By Which Hyperglycemia or Visceral Adiposity Might Promote the Development and Progression of Heart Failure With a Preserved Ejection Fraction
